gamma-Tocopherol
Mus musculus, Comparative Toxicogenomics Database, MeSH D024504

Gamma-Tocopherol results in increased expression of protein:
- Cat, Gstm1, Hmox1, Nfe2l2, Sod1 (PMID 19115203)

Gamma-Tocopherol results in increased expression of mRNA:
- Gstm1, Nfe2l2, Ugt1a1 (PMID 19115203)

Effects on cell and tissue processes:
- gamma-Tocopherol results in increased cellular response to toxic substance (PMID 19115203)
